MNXR122376: RXN-8557.c

Reaction: diphosphate (MNXM11) + (+)-guaia-6,9-diene (MNXM5998) = (2E,6E)-farnesyl diphosphate (MNXM1363833)
Mass and charge balanced.
Compounds:
- diphosphate (MNXM11; chebi:33019), HO7P2, charge -3, SMILES [H]OP(=O)([O-])OP(=O)([O-])[O-]
- (+)-guaia-6,9-diene (MNXM5998; chebi:49204), C15H24, charge 0, SMILES CC1=CCC(C(C)C)=C[C@H]2[C@@H](C)CC[C@@H]12
- (2E,6E)-farnesyl diphosphate (MNXM1363833; chebi:175763), C15H25O7P2, charge -3, SMILES CC(C)=CCC/C(C)=C/CC/C(C)=C/COP(=O)([O-])OP(=O)([O-])[O-]
EC numbers: 4.2.3; 4.2.3.-

The same reaction in each source database:
- MetaCyc RXN-8557: (2E,6E)-farnesyl diphosphate => guaia-6,9-diene + diphosphate
- Rhea 25448: (2E,6E)-farnesyl diphosphate = (+)-guaia-6,9-diene + diphosphate
- ModelSEED rxn25003 (RXN-8557.c): Farnesyldiphosphate = PPi + H+ + guaia-6,9-diene
